Pathway: L-arabinose degradation via L-ribulose
Organism: Opitutus terrae (strain DSM 11246 / JCM 15787 / PB90-1)

Class: Carbohydrate degradation

Sub-pathway: D-xylulose 5-phosphate from L-arabinose (bacterial route)
Step 1 of 3: L-arabinose isomerase, gene araA (Oter_1382), UniProt B1ZRZ1, EC 5.3.1.4
  beta-L-arabinopyranose = L-ribulose [RHEA:14821]
  Cofactors: Mn(2+)
  Evidence for the pathway: by sequence model
